2-Chloro-cis,cis-muconate (cpd02243) in ModelSEED biochemistry

formula C6H3ClO4, charge -2, mass 174.0; SMILES O=C([O-])/C=C\C=C(\Cl)C(=O)[O-]; InChIKey OZNNVVBQWHRHHH-HSFFGMMNSA-L

Synonyms: (2E,4Z)-2-chlorohexa-2,4-dienedioate; (2E,4Z)-2-chloromuconate

KEGG C03572; MetaCyc 2-CL-MUCONATE; ChEBI 19504

Formed in:
- O2 + 3-Chlorocatechol => 2 H+ + 2-Chloro-cis,cis-muconate (rxn04654, EC 1.13.11.1)
- trans-4-Carboxymethylenebut-2-en-4-olide => 2-Chloro-cis,cis-muconate (rxn04655, EC 5.5.1.7)
Consumed in:
- 2-Chloro-cis,cis-muconate <=> Cl- + trans-4-Carboxymethylenebut-2-en-4-olide (rxn07169, EC 5.5.1.7)
- H+ + 2-Chloro-cis,cis-muconate => (+)-2-chloromuconolactone (rxn25895)
- H+ + 2-Chloro-cis,cis-muconate <=> (+)-5-chloromuconolactone (rxn25898)